Regulon: GZF3 regulon
Species: Saccharomyces cerevisiae S288c
Database: YEASTRACT+
Systematic name: YJL110C
Product: Gzf3p
Targets: 734 genes: 362 with DNA binding evidence, 416 with expression evidence, 44 with both
Sign: positive means that the factor raises the gene's expression

Chip-on-chip (direct evidence; Harbison 2004, PMID 15343339). Strain S288c. Condition: YPD medium; mid-log phase. Genes bound (6):
AMS1, YKL136W, VBA5, GEX2, YBT1, NEJ1

ChIP (direct evidence; Georis 2009, PMID 19380492). Strain S288c. Condition: Exponential-phase cells cultivated in synthetic growth medium containing 0.1% glutamine as nitrogen source. Genes bound (1):
GAT1

Chip-on-chip (direct evidence; Harbison 2004, PMID 15343339). Strain S288c. Genes bound (50):
TYR1, SSE2, HMLALPHA2, HMLALPHA1, YCL065W, YCR018C-A, MAK32, MATALPHA2, MATALPHA1, YCR041W, HMRA2, ADH7, AAD3, UBX3, ENA1, RSM10, TVP23, RNH202, YDR415C, SYF1, YDR543C, YDR544C, YRF1-1, NOP16, YER189W,
YRF1-2, ITC1, CDC20, ERG26, TRS65, YRF1-3, MSR1, NOT3, TRM2, YLL065W, IZH3, YLR463C, YLR465C, YRF1-5, ATP25, MRPL24, TIF11, YRF1-6, YNL338W, YNL337W, ZWF1, YBL113C, YBL112C, YBL111C, YBL109W

ChIP-exo (direct evidence; Rossi 2021, PMID 33692541). Strain BY4741. Condition: YPD medium, 25.C. Genes bound (308):
LYS2, TEF2, ICS2, AMN1, RPS9B, DUR12, PGK1, YCR025C, RPS14A, PHO87, SOR2, HXT15, SSB1, PRR2, GLT1, UGA3, RPL31A, GPD1, GAL3, SNQ2, RPL4B, ENA1, NRG1, TPI1, RPS13,
IPT1, RAD55, SED1, SND1, YAP6, SWM1, GIC2, EFT2, PDR15, APT2, SSN2, YHP1, PPN1, API2, SNA2, PRB1, GLY1, IES6, UTR2, ANP1, UTR5, HYP2, GCN4, YEL008W, MIT1,
TIR1, ZRG8, YER034W, ARB1, PHM8, SPO73, HIS1, FCY2, RPS24A, RPS8B, LSM5, YER158C, GAT1, MDJ1, YFL015C, HSP12, RPL2A, QCR6, PHO4, RPL1B, RPL28, MMS2, HSF1, AFT1, PUS2,
PYC1, SDS23, OLE1, RPL30, PMA1, BRP1, SNU71, CAX4, ERG25, YGR067C, ART5, TPO2, TDH3, YGR210C, ZPR1, YAP1802, MPC3, SCW4, RPL8A, WSC4, DUR3, GPA1, ERG11, ERC1, YHS7,
FUR1, SPL2, ARO9, RPL42B, ENO2, RPS4B, IMA3, CSS1, POG1, RHO3, SGA1, GPP1, SYG1, RPL2B, DAL3, MGA2, HXT9, CDC6, RPS14B, HSP150, CIS3, URA2, NCA3, GZF3, PAM16,
YJL027C, TDH2, EFM3, RPS4A, YJR146W, HMS2, HXT16, SOR1, MNN4, PTK1, LOT5, FAS1, GPM1, YKL097C, CWP2, CWP1, TEF4, FBA1, MMO1, PHD1, YKR041W, UTH1, PTR2, ESL2, PCK1,
TPO1, ISA1, YEH1, ADE16, RPL15A, PDC1, ERG3, RPL10, CCW12, HOG1, SLS1, RRN5, YLR156W, YLR159W, RPS31, YEF3, RSO55, CTS1, YLR287C, ECM38, EXG1, RPP0, FKS1, ILV5, DIF1,
CAR2, PHO84, YML122C, MIN4, YAP1, HXT2, BUD22, SOK2, AAC1, NAT4, MOT3, YMR103C, ASC1, GID8, RPL13B, RPS16A, NDE1, MRPS17, GCV2, ICY1, CLN1, CUS1, YHM2, LCB1, YME2,
FKS3, PCL1, ZWF1, NAR1, PDR16, ELA1, SSB2, RPS3, RPL42A, CBK1, YNL146W, MFA2, RPL9B, SUN4, IDH1, NCE103, HXT17, MAN2, HXT11, HPF1, TRM13, RPL18A, SHR5, ZEO1, ADH1,
YOL085C, MAM3, DDR2, TOS7, CIN5, YOR029W, HMS1, GLO4, RPL3, RAS1, RGS2, EFT1, ATG40, PDR5, DFR1, ENV9, SRL1, FRT1, MYO2, YOR342C, PUT4, RPS12, GDH1, YOR376W, DIP5,
CLN2, GUP2, TRE1, POC4, GIP3, ISU1, RPL5, CAR1, RPS6A, RPS9A, SKS1, RMI1, SUT2, GLN1, YPR064W, ROX1, TEF1, CLB2, ASN1, BDH2, CYC3, CDC19, SSA1, EFB1, YAT1,
RPS8A, COR1, YBL044W, PRE7, YBL029C-A, GAL1, FUR4, RPL4A, TEC1, PRY1, PRY3, COQ21, YCR024C-B, LYS20, YDR524C-B, YGR035W-A, YHL015W-A, YIL046W-A, YIR018C-A, YLR157C-C, YLR156C-A, YLR285C-A, CMC4, AMK1, KSH1,
YOL019W-A, YOR032W-A, COA2, SPO24, YLR159C-A, YDR524W-C, YLR157W-E, MIN7

lacZ - wt vs TF mutant (indirect evidence; Abdel-Sater 2004, PMID 15126393). Strain S288c. Condition: induction by phenylalanine in cells grown in ammonium minimal medium (nitrogen catabolite repression conditions). Genes negatively regulated (1):
AGP1

RT-PCR - wt vs TF mutant (indirect evidence; Georis 2009, PMID 19104072). Strain FV083. Condition: YNB-glutamine medium treated with rapamycin (0.2 microg/ml) for 30 min. Genes negatively regulated (1):
DAL5

RT-PCR - wt vs TF mutant (indirect evidence; Georis 2009, PMID 19380492). Strain S288c. Condition: Exponential-phase cells cultivated in synthetic growth medium containing 0.1% proline as nitrogen source. Genes positively regulated (1):
GAP1

lacZ - wt vs TF mutant (indirect evidence; Chavel 2010, PMID 20333241). Strain SIGMA1278b. Condition: FUS1-lacZ expression in wt vs DELTAgzf3 was monitored in the indicated strains in mid-log phase grown in YEPD medium. Genes positively regulated (1):
FUS1

lacZ - wt vs TF mutant (indirect evidence; Kahana 2010, PMID 20739709). Strain S288c. Genes negatively regulated (1):
IME1

Microarray analysis - wt vs TF mutant (indirect evidence; Deed 2011, PMID 21246356). Strain S288c. Condition: wine fermentation exponential phase. Genes positively regulated (8):
PHO3, PET18, ARO10, ARO9, GZF3, THI73, STE4, THI21

Microarray analysis - wt vs TF mutant (indirect evidence; Deed 2011, PMID 21246356). Strain S288c. Condition: wine fermentation exponential phase. Genes negatively regulated (18):
UGA4, MGT1, HPA3, BIM1, YAT2, GLE2, DUR3, DAL1, DAL4, DAL2, DCG1, DAL7, DAL3, DAL5, GAP1, PUT1, MEP2, MCH5

GFP - wt vs TF mutant (indirect evidence; Milias-Argeitis 2016, PMID 26967983). Strain S288c. Condition: Gln+Rap shift. Genes positively regulated (1):
GZF3

GFP - wt vs TF mutant (indirect evidence; Milias-Argeitis 2016, PMID 26967983). Strain S288c. Condition: Gln+Rap shift. Genes negatively regulated (1):
DAL80

lacZ - wt vs TF mutant (indirect evidence; Palavecino-Ruiz 2017, PMID 29058647). Strain 23344c. Condition: Minimal medium containing a 0.17% Difco yeast nitrogen base (YNB without amino acids and ammonium sulphate), 2% glucose and 10mM proline. Genes positively regulated (1):
UGA4

lacZ - wt vs TF mutant (indirect evidence; Palavecino-Ruiz 2017, PMID 29058647). Strain 23344c. Condition: Minimal medium (0.17% Difco yeast nitrogen base,  2% glucose and 10mM proline) after incubation with 0.1mM GABA during 1h . Genes positively regulated (1):
UGA4

lacZ - wt vs TF mutant (indirect evidence; Palavecino-Ruiz 2017, PMID 29058647). Strain 23344c. Condition: wt and DELTAgzf3DELTAdal80 cells carrying the Yep-357-UGA4-lacZ plasmid were grown on 10mM proline and/or not incubated with 0.1mM GABA for 60 min. Genes negatively regulated (1):
UGA4

lacZ - wt vs TF mutant (indirect evidence; Palavecino-Ruiz 2017, PMID 29058647). Strain 23344c. Condition: wt and DELTAgzf3DELTAdal80DELTAleu3 cells carrying the Yep-357-UGA4-lacZ plasmid were grown on 10mM proline and/or not incubated with 0.1mM GABA for 60 min. Genes negatively regulated (1):
UGA4

lacZ - wt vs TF mutant (indirect evidence; Palavecino-Ruiz 2017, PMID 29058647). Strain 23344c. Condition: wt and DELTAgzf3 cells carrying the Yep-357-UGA4-lacZ plasmid were grown on 10mM proline and incubated with 0.1mM GABA for 60 min. Genes positively regulated (1):
UGA4

lacZ - wt vs TF mutant (indirect evidence; Palavecino-Ruiz 2017, PMID 29058647). Strain 23344c. Condition: wt and DELTAgzf3DELTAleu3 cells carrying the Yep-357-UGA4-lacZ plasmid were grown on 10mM proline and incubated with 0.1mM GABA for 60 min. Genes positively regulated (1):
UGA4

Barseq after FACS after mRNA FISH (BFF) (indirect evidence; Miller 2018, PMID 29782489). Strain FY4. Condition: 400 microM glutamine added to a culture of yeast cells growing in minimal media containing 800microM proline as a sole nitrogen source. Genes negatively regulated (1):
GAP1

RT-PCR - wt vs TF mutant (indirect evidence; Zhang 2018, PMID 30246534). Strain BY4741. Condition: wt and DELTAgzf3 were grown in YPD medium overnight at 30.C. Cells were diluted to A600=0.2, then transferred to fresh YPD medium for 48 h. Genes negatively regulated (2):
DUR12, DUR3

RT-PCR - wt vs. TF double mutant (indirect evidence; Sato 2021, PMID 33624780). Strain X2180-1B. Condition: YPD medium. Genes negatively regulated (1):
GAP1

RT-PCR - wt vs TF mutant (indirect evidence; PMID 36613317). Strain GRL6. Condition: YPD8 medium with 50 mg/L urea and 50 mM arginine at 30 °C for 6 h. Genes negatively regulated (1):
DUR12

lacZ - wt vs TF mutant (indirect evidence; Soussi-Boudekou 1997, PMID 9106207). Strain SIGMA1278b. Condition: Minimal medium + glutamine. Genes positively regulated (1):
GAP1

lacZ - wt vs TF mutant (indirect evidence; Soussi-Boudekou 1997, PMID 9106207). Strain SIGMA1278b. Condition: Minimal medium + NH4+. Genes positively regulated (1):
GAP1

Northern blot - wt vs TF mutant (indirect evidence; Coffman 1997, PMID 9171383). Strain TCY1. Condition: Minimal medium + glutamine. Genes negatively regulated (5):
UGA4, GAT1, CPS1, DAL5, GAP1

Microarray analysis - wt vs TF overexpression (indirect evidence; Chua 2006, PMID 16880382). Condition: Cells grown in selective medium supplemented with 2% raffinose before induction with 2% galactose for 3 h. Genes positively regulated (213):
PHO3, VID24, RAD16, LYS2, RTC2, SSE2, AAG1, ERT1, ENP1, REI1, SUL1, SRO9, HIS4, MATALPHA1, RSC6, FIG2, EMA35, RDS1, SOR2, YDL241W, GUD1, MRX19, DLD1, RDI1, YDL129W,
STP4, YDL038C, BSC1, GCV1, NRG1, SED1, AFR1, GIS1, HSP42, HSP31, STL1, YDR541C, MIG3, PHM8, GPP2, MOT2, SSA4, VFA1, SPI1, PUG1, HSP12, YFH7, ZIP2, HOS2, TPN1,
TOS8, AGA2, GSC2, YGR045C, FMP48, ADE6, BTN2, ECL1, YHB1, YGR237C, MAL12, WSC4, MCO14, NEM1, BCD1, FSH1, FYV4, PCL5, RTC3, ANS1, ARO9, SPS100, KOG1, ERG9, YHR214W,
PAU14, SUC2, RRD1, SSL2, PRM5, HIS5, YIL102C, FMC1, GPP1, FAF1, LYS1, YJL213W, ACO2, SFH5, GZF3, YJL107C, IME2, ILV3, POL32, YJR084W, CPA2, STR2, YJR149W, MNN4, PTK1,
CWP1, RQT4, YKR075C, MSA2, HSU1, RNP1, GPI13, PAU17, SSA2, COX19, GAT3, RAD5, PDC1, SHM2, FYV7, MEF1, HRT3, YLR108C, PDC5, CCC1, THI7, GSP1, ACO1, ATR1, YML083C,
CPR3, NTE1, AIM32, RRN11, AMD1, TRM9, MVP1, SUB1, ARG7, RIM9, SNO1, SNZ1, SPC24, MSS11, PAH1, DDR48, SIP18, RGM1, GCV2, GYL1, MRPL44, RRP5, BCH1, CUS1, PRM1,
GOR1, ALP1, CWC25, PSY2, MIC27, AQR1, YNR014W, AGA1, LYS9, PUL3, YNR071C, MAN2, ARG1, CIN5, DFG16, YVC1, RGS2, THI80, THI72, TPO4, CPA1, ISW2, LDB19, FDH1, YOR389W,
ERR1, PAU22, YPL278C, VIK1, SSO1, YIG1, GUP2, ISU1, SSE1, SSU1, PDR12, SVL3, ERG10, ULP1, IRC15, PUF2, SEC8, SUE1, GPH1, NUT2, SSA1, SWH1, YAR066W, PHO11, ECM13,
FUS3, RRN6, RCR1, ECM2, NRG2, HSP26, ARG3, PRY3, NET1, PSF2, YLL017W, YIL171W, YML100W-A

Microarray analysis - wt vs TF overexpression (indirect evidence; Chua 2006, PMID 16880382). Condition: Cells grown in selective medium supplemented with 2% raffinose before induction with 2% galactose for 3 h. Genes negatively regulated (103):
AMN1, CIT2, ERS1, CSM1, YDL199C, PSA1, SSY1, HTB1, HTA1, AMD2, IPK1, YHP1, GTT3, PRE1, FIR1, DSE1, MAG1, SWP82, RMR1, YGL185C, PCL10, SCW11, ALK1, SWC4, BUD9,
CLB1, VSB1, TPO2, GPC1, PMT6, TDA3, LRP1, SAM35, HXT1, ERP5, DSE2, SKG6, LIN1, AIM20, MLP2, BCK1, PRE3, PET191, ASH1, LTV1, HOT13, ECM9, SPO14, UTP30, MET1,
PXL1, SRP40, MMP1, YLL032C, BPT1, SUL2, CCW12, MFT1, YML053C, SUR7, AIM34, HOF1, ECM5, ICY1, CLN1, DML1, GAS3, HOR7, SAP30, PRE5, FET4, ATX1, YGP1, CUZ1, MEP2,
SNI445, YIP3, SIW14, HHT2, HHF2, DSE4, BDS1, ENB1, HXT11, FRE7, MSN1, IZH4, PKH2, HMI1, HTZ1, SGO1, SRL1, SFG1, ATP15, ALG5, ISR1, HPA2, HTB2, HHF1, HHT1,
CHS2, SLM4, BNA3

Microarray analysis - WT vs TF Deletion (indirect evidence; Reimand 2010, PMID 20385592). Strain BY4741; S288C; R1158. Condition: Standard YPD conditions Dataset ewxtracted from The Longhorn Array Database (LAD). Transcription factor gene deletion. Genes negatively regulated (42):
PHO5, AGP1, PHM6, PHO8, MNN1, KRE29, FCY21, GAT1, YFR056C, IRC7, ZRT1, SHE10, OLE1, MEP1, DUR3, FUR1, SPL2, PHO12, DAL3, GAP1, TIS11, YLR297W, YLR416C, YML089C, MSS1,
RCH1, NPR1, YNL143C, MEP2, AAH1, YNL105W, AVT4, IZH4, IZH2, MCH5, FRE3, YPL077C, VTC3, MEP3, PHO11, FUI1, NET1

Microarray analysis - WT vs TF Deletion (indirect evidence; Reimand 2010, PMID 20385592). Strain BY4741; S288C; R1158. Condition: Standard YPD conditions Dataset ewxtracted from The Longhorn Array Database (LAD). Transcription factor gene deletion. Genes positively regulated (47):
GPX2, PCL2, GCV1, AGE1, WBP1, DEG1, QCR6, ZIP2, ARG4, ARO9, CRP1, GZF3, CYC1, NNF1, URA1, CWP1, MLO50, SHM2, ICT1, TOS4, ILV5, URA4, YOX1, MIX17, CLN1,
YMR253C, PRE5, RFA2, ZIM17, PCL1, PDR16, ATG4, NOP8, RIB4, MDH2, CSI2, STI1, CYT1, CDC21, AFI1, HIS3, MSC6, SVS1, SWI1, YPR099C, SCD6, GDB1
